MNXR107426: 1-pyrroline-4-hydroxy-2-carboxylate aminohydrolase (decyclizing)

Reaction: 4-hydroxy-1-pyrroline-2-carboxylate (MNXM1992) + H(+) (MNXM1) + H2O (WATER) = NH4(+) (MNXM729302) + 2,5-dioxopentanoate (MNXM770)
Mass and charge balanced.
Compounds:
- 4-hydroxy-1-pyrroline-2-carboxylate (MNXM1992; chebi:57745), C5H6NO3, charge -1, SMILES O=C([O-])C1=NCC(O)C1
- H(+) (MNXM1; mnx:PROTON), H, charge 1, SMILES [H+]
- H2O (WATER; mnx:WATER), H2O, charge 0, SMILES [H]O[H]
- NH4(+) (MNXM729302; chebi:28938), H4N, charge 1, SMILES [H][N+]([H])([H])[H]
- 2,5-dioxopentanoate (MNXM770; chebi:58136), C5H5O4, charge -1, SMILES O=CCCC(=O)C(=O)[O-]
EC numbers: 3.5.4.22 (1-pyrroline-4-hydroxy-2-carboxylate deaminase)

The same reaction in each source database:
- KEGG R02280 (1-pyrroline-4-hydroxy-2-carboxylate aminohydrolase (decyclizing)): 1-Pyrroline-4-hydroxy-2-carboxylate + H2O <=> 2,5-Dioxopentanoate + Ammonia
- MetaCyc 3.5.4.22-RXN: H+ + H2O + 1-pyrroline-4-hydroxy-2-carboxylate => ammonium + 2,5-dioxopentanoate
- Rhea 10560: 4-hydroxy-1-pyrroline-2-carboxylate + H2O + H(+) = 2,5-dioxopentanoate + NH4(+)
- ModelSEED rxn01635 (1-Pyrroline-4-hydroxy-2-carboxylate aminohydrolase (decyclizing); 1-pyrroline-4-hydroxy-2-carboxylate aminohydrolase (decyclizing); 1-pyrroline-4-hydroxy-2-carboxylate deaminase; HPC deaminase; R02280): H2O + H+ + 1-Pyrroline-4-hydroxy-2-carboxylate = NH3 + 2,5-Dioxopentanoate
- ModelSEED rxn47106: H2O + H+ + 1-Pyrroline-4-hydroxy-2-carboxylate = 2,5-Dioxopentanoate + NH4+
- VMH 1P4H2CBXLAH: h + Water + 1-Pyrroline-4-hydroxy-2-carboxylate => Ammonium + 2,5-Dioxopentanoate
